Regulon: H16_B2241 regulon
Organism: Ralstonia eutropha H16
Source: RegPrecise 3
Regulator type: Transcription factor
Size: 8 genes in 1 operons
Method: comparative genomics reconstruction; positions are relative to the first gene's start codon
Biological process: Alkanesulfonates utilization
Regulator family: GntR/Others
Regulator locus tag: H16_B2241
Regulog: H16_B2241 - Ralstonia

Regulated operons:
Operon H16_B2241-PA2298-PA2297-PA2296-PA2295-PA2294-PA2293-PA2292
  Site: ACTTGTCATAACACGC at -47 (score 5.4)
  H16_B2241: Putative alkanesulfonate metabolism utilization regulator, GntR family
  PA2298 (H16_B2242): Putative reductase (alkanesulfonate metabolism)
  PA2297 (H16_B2243): Probable ferredoxin
  PA2296 (H16_B2244): Alkanesulfonates ABC transporter, substrate-binding protein
  PA2295 (H16_B2245): Alkanesulfonates ABC transporter, permease protein
  PA2294 (H16_B2246): Alkanesulfonates ABC transporter, ATPase component
  PA2293 (H16_B2247): FOG: HEAT repeat protein
  PA2292 (H16_B2248): hypothetical protein
